Organism: Mus musculus
Source: iPTMnet
Note: the organism is that of the substrates

Substrates (phosphorylation sites) (1):
- Bad (BCL2-associated agonist of cell death): S112 (UniProt); PMID 10611223

Enzyme: PIM3
